Pathway: L-proline biosynthesis
Organism: Cereibacter sphaeroides (strain KD131 / KCTC 12085) (Rhodobacter sphaeroides)

Class: Amino-acid biosynthesis

Sub-pathway: L-glutamate 5-semialdehyde from L-glutamate
Step 2 of 2: Gamma-glutamyl phosphate reductase, gene proA (RSKD131_3150), UniProt B9KW06, EC 1.2.1.41
  L-glutamate 5-semialdehyde + phosphate + NADP(+) = L-glutamyl 5-phosphate + NADPH + H(+) [RHEA:19541]
  Location: Cytoplasm
  Function: Catalyzes the NADPH-dependent reduction of L-glutamate 5-phosphate into L-glutamate 5-semialdehyde and phosphate. The product spontaneously undergoes cyclization to form 1-pyrroline-5-carboxylate.
  Evidence for the pathway: by sequence model
